Hydrogen sulfide biosynthesis in Colwellia psychrerythraea (strain 34H / ATCC BAA-681) (Vibrio psychroerythus)

Class: Sulfur metabolism

Sub-pathway: sulfite from sulfate
Step 1 of 3: Sulfate adenylyltransferase subunit 2, gene cysD (CPS_2142), UniProt Q483A0, EC 2.7.7.4
  sulfate + ATP + H(+) = adenosine 5'-phosphosulfate + diphosphate [RHEA:18133]
  Evidence for the pathway: by sequence model
Step 1 of 3: Sulfate adenylyltransferase subunit 1, gene cysN (CPS_2143), UniProt Q482Z9, EC 2.7.7.4
  sulfate + ATP + H(+) = adenosine 5'-phosphosulfate + diphosphate [RHEA:18133]
  Evidence for the pathway: by sequence model

Sub-pathway: hydrogen sulfide from sulfite (NADPH route)
Step 1 of 1: Sulfite reductase [NADPH] hemoprotein beta-component, gene cysI (CPS_4760), UniProt Q47UW8, EC 1.8.1.2
  hydrogen sulfide + 3 NADP(+) + 3 H2O = sulfite + 3 NADPH + 4 H(+) [RHEA:13801]
  Cofactors: siroheme, [4Fe-4S] cluster
  Evidence for the pathway: by sequence model
